Members of one enzyme class:

- hydroxysqualene dehydroxylase. squalene + FAD + H2O + H(+) = hydroxysqualene + FADH2

These make up enzyme class EC 1.17.8.-: Oxidoreductases > Acting on CH or CH2 groups > With a flavin as acceptor.
